Organism: Homo sapiens

Regulation collected from pathway and interaction resources:
TCTN1 (Tectonic-1) acts on [this gene product] [Cellinker; PMID 21725307]
AR (Androgen receptor) regulates transcription of [this gene product] [HTRIdb; PMID 20610535]

Intercellular roles and location: adhesion, cell adhesion, intracellular, plasma membrane

Target: CC2D2A
Identifier: Q9P2K1
Protein name: Coiled-coil and C2 domain-containing protein 2A